iEC1368_DH5a: Aromatic Acid Breakdown
Organism: Escherichia coli DH5[alpha]
10 reactions and 12 genes.
The model file names no subsystems; reactions are grouped by the subsystem or pathway that their identifiers have in BiGG, VMH, KEGG or MetaCyc, so a group may be only a fragment of its pathway.

- 2 Hydroxyphenylacetyl CoA + H2O → 2-Hydroxyphenylacetate + Coenzyme A in the cytosol. Phenylacetyl CoA thioesterase, encoded by PaaI.
- Hydrogen + O2 + Phenylacetyl-CoA → 2 3 Dihydroxy 2 3 dihydrophenylacetyl CoA in the cytosol. Phenylacetyl CoA oxygenase/reductase, encoded by (PaaA and PaaB and PaaC and PaaD and PaaE) or (PaaA and PaaB and PaaC and PaaD).
- 3 Hydroxyphenylacetyl CoA + H2O → 3 Hydroxyphenylacetic acid + Coenzyme A in the cytosol. Phenylacetyl CoA thioesterase (EC 3.1.2.23, 3.1.2.20), encoded by PaaI.
- 3 4 Dihydroxyphenylacetyl CoA + H2O → 3,4-Dihydroxyphenylacetaldehyde + Coenzyme A in the cytosol. Phenylacetyl CoA thioesterase, encoded by PaaI.
- 3,4-Dihydroxyphenylacetaldehyde + H2O + Nicotinamide adenine dinucleotide → 3-4-Dihydroxyphenylacetate + 2 H+ + Nicotinamide adenine dinucleotide - reduced in the cytosol. Aldehyde dehydrogenase  3 4 dihydroxyphenylacetaldehyde  NAD (EC 1.2.1.5, 1.2.1.29, 1.2.1.3), encoded by FeaB.
- 3 5 Dihydroxyphenylacetyl CoA + H2O → 3 5 Dihydroxyphenylacetic acid + Coenzyme A in the cytosol. Phenylacetyl CoA thioesterase, encoded by PaaI.
- H2O + Phenylacetyl-CoA → Coenzyme A + Phenylacetic acid in the cytosol. Phenylacetyl CoA thioesterase (EC 3.1.2.23, 3.1.2.-, 3.1.2.20), encoded by PaaI.
- 3 Nitrotyramine + H2O + O2 → 4 Hydroxy 3 Nitro Phenylacetaldehyde + Hydrogen peroxide + Ammonium in the periplasm. 3 Nitrotyramine oxygen oxidoreductase deaminating  flavin containing   periplasm, encoded by TynA.
- 4 Hydroxy 3 Nitro Phenylacetaldehyde + H2O + Nicotinamide adenine dinucleotide → 4 Hydroxy 3 Nitro Phenylacetic acid + 2 H+ + Nicotinamide adenine dinucleotide - reduced in the cytosol. Aldehyde dehydrogenase  4 hydroxy 3 nitrophenylacetaldehyde  NAD, encoded by FeaB.
- Phenylacetic acid [extracellular space] ⇌ Phenylacetic acid [periplasm]. Phenylacetic acid transport via outer membrane porin, encoded by PhoE or OmpF or OmpN or OmpC.